One subsystem of iECO26_1355, a genome-scale metabolic model of Escherichia coli O26:H11 str. 11368: 14 reactions and 13 genes.

- S-Adenosyl-L-homocysteine + H2O -> Adenine + S-Ribosyl-L-homocysteine in the cytosol. S-adenosylhomocysteine nucleosidase (EC 3.2.2.9), encoded by pfs.
- S-Ribosyl-L-homocysteine -> 4,5-dihydroxy-2,3-pentanedione + L-Homocysteine in the cytosol. S-ribosylhomocysteine cleavage enzyme (EC 4.4.1.21), encoded by luxS.
- 4,5-dihydroxy-2,3-pentanedione -> (2R,4S)-2-methyl-2,4-dihydroxydihydrofuran-3-one in the cytosol. 4,5-dihydroxy-2,3-pentanedione cyclization (spontaneous), spontaneous (no gene).
- H2O + (2R,4S)-2-methyl-2,4-dihydroxydihydrofuran-3-one -> (2R,4S)-2-methyl-2,3,3,4-tetrahydroxytetrahydrofuran in the cytosol. (2R,4S)-2-methyl-2,3,3,4-tetrahydroxytetrahydrofuran synthesis (spontaneous), spontaneous (no gene).
- 4,5-dihydroxy-2,3-pentanedione -> H2O + 4-hydroxy-5-methyl-3(2H)-furanone in the cytosol. 4,5-dihydroxy-2,3-pentanedione cyclization (spontaneous), spontaneous (no gene).
- 5-Methyltetrahydrofolate + L-Homocysteine -> H+ + L-Methionine + 5,6,7,8-Tetrahydrofolate in the cytosol. Methionine synthase (EC 2.1.1.13), encoded by metH or metE.
- ATP + H2O + L-Methionine -> S-Adenosyl-L-methionine + Phosphate + Diphosphate in the cytosol. Methionine adenosyltransferase (EC 2.5.1.6), encoded by metK.
- Hydrogen peroxide + L-Methionine -> H2O + L-Methionine Sulfoxide in the cytosol. Methionine oxidation (spontaneous), spontaneous (no gene).
- L-Methionine Sulfoxide + Reduced thioredoxin -> H2O + L-Methionine + Oxidized thioredoxin in the cytosol. L-methionine-S-oxide reductase (EC 1.8.4.14, 1.8.4.13), encoded by (msrA and trxC) or (msrA and trxA).
- Hydrogen peroxide + L-Methionine -> H2O + L-methionine-R-sulfoxide in the cytosol. Methionine oxidation 2 (spontaneous), spontaneous (no gene).
- L-methionine-R-sulfoxide + Reduced thioredoxin -> H2O + L-Methionine + Oxidized thioredoxin in the cytosol. L-methionine-R-sulfoxide reductase (EC 1.8.4.14), encoded by (yeaA and trxC) or (yeaA and trxA).
- L-Homoserine + Succinyl-CoA -> Coenzyme A + O-Succinyl-L-homoserine in the cytosol. Homoserine O-succinyltransferase (EC 2.3.1.46), encoded by metA.
- L-Cysteine + O-Succinyl-L-homoserine -> L-Cystathionine + H+ + Succinate in the cytosol. O-succinylhomoserine lyase (L-cysteine) (EC 2.5.1.48), encoded by metB.
- L-Cystathionine + H2O -> L-Homocysteine + Ammonium + Pyruvate in the cytosol. Cystathionine b-lyase (EC 4.4.1.8), encoded by malY or metC.

Genes: pfs, malY, metC, metA, metK, metH, metE, msrA, trxC, trxA, yeaA, luxS, metB

Subsystem: Methionine Metabolism